Organism: Homo sapiens
Assembly: Homodimer

Components:
1. SLC30A8 (Proton-coupled zinc antiporter SLC30A8, UniProt Q8IWU4), 2 copies

Ligands: Zinc2+ (CHEBI:29105)
Rhea reactions: RHEA:72627
PDB structures: 6XPE, 6XPF
EMDB maps: EMD-22286, EMD-22287, EMD-22285
Evidence: physical interaction evidence used in manual assertion (ECO:0000353); wwpdb:6XPD
References: PMID 32723473, PMID 33485965, PMID 37373160

Complex: ZNT8 proton-coupled zinc antiporter homodimer
Complex Portal accession: CPX-8382
Also called: SLC30A8 zinc transporter homodimer

Proton-coupled zinc ion antiporter which plays an essential role in regulating Zn2+ accumulation in the insulin secretory granules of pancreatic beta-cells. ZNT8 is responsible for transporting zinc from the cytoplasm into insulin granules, stabilizing insulin hexamer formation.

Properties: Forms a dimeric structure with four Zn2+ binding sites within each subunit. The transmembrane domain of each subunit undergoes a large structural rearrangement during the transport cycle. When in the inward-facing state, the higher cytosolic pH environment allows for high-affinity Zn2+ binding at the primary Zn2+ binding site. On moving to the outward-facing state, the primary Zn2+ binding site becomes exposed to the low pH environment of the insulin secretory granule and the subsequent protonation of site, most probably on two histidine residues, effectively reduce the Zn2+ affinity and promotes its release.

Gene Ontology: insulin secretion (GO:0030073); antiporter activity (GO:0015297); zinc ion transmembrane transporter activity (GO:0005385); zinc ion binding (GO:0008270); transmembrane transporter complex (GO:1902495)